MNXR182155: zeta-carotene desaturase

Reaction: 7,7',9,9'-tetra-cis-lycopene (MNXM1094326) + phylloquinol (MNXM1364297) = phylloquinone (MNXM1364296) + 7,9,9'-tri-cis-neurosporene (MNXM1370533)
Mass and charge balanced.
Compounds:
- 7,7',9,9'-tetra-cis-lycopene (MNXM1094326; chebi:62466), C40H56, charge 0, SMILES CC(C)=CCC/C(C)=C/C=C\C(C)=C/C=C/C(C)=C/C=C/C=C(C)/C=C/C=C(C)\C=C/C=C(\C)CCC=C(C)C
- phylloquinol (MNXM1364297; chebi:28433), C31H48O2, charge 0, SMILES CC1=C(C/C=C(\C)CCC[C@H](C)CCC[C@H](C)CCCC(C)C)C(O)=C2C=CC=CC2=C1O
- phylloquinone (MNXM1364296; chebi:18067), C31H46O2, charge 0, SMILES CC1=C(C/C=C(\C)CCC[C@H](C)CCC[C@H](C)CCCC(C)C)C(=O)C2=C(C=CC=C2)C1=O
- 7,9,9'-tri-cis-neurosporene (MNXM1370533; chebi:62463), C40H58, charge 0, SMILES CC(C)=CCC/C(C)=C/C=C\C(C)=C/C=C/C(C)=C/C=C/C=C(C)/C=C/C=C(/C)CC/C=C(\C)CCC=C(C)C

The same reaction in each source database:
- ModelSEED rxn37058 (zeta-carotene desaturase; 9,9'-dicis-zeta-carotene desaturase; 9,9'-dicis-zeta-corotene:quinone oxidoreductase; RXN-11357.c.metaexp.2-METHYL-3-PHYTYL-14-NAPHTHOQUINONE_CPD-12831; ZDS): Vitamin K1 + 7,9,9'-tricis-Neurosporene = Phytonadiol + 7,9,7',9'-Tetra-cis-lycopene
